An enzyme

## Reaction
* 2-[(2R,5Z)-2-carboxy-4-methylthiazol-5(2H)-ylidene]ethyl phosphate = 2-(2-carboxy-4-methylthiazol-5-yl)ethyl phosphate

## Reactions in KEGG
* 2-[(2R,5Z)-2-Carboxy-4-methylthiazol-5(2H)-ylidene]ethyl phosphate <=> 2-(2-Carboxy-4-methylthiazol-5-yl)ethyl phosphate (R09977)

## Substrates
* 2-[(2R,5Z)-2-carboxy-4-methylthiazol-5(2H)-ylidene]ethyl phosphate

## Products
* 2-(2-carboxy-4-methylthiazol-5-yl)ethyl phosphate

## Pathways
* Thiamine metabolism (map00730)
* Metabolic pathways (map01100)

The enzyme described above: thiazole tautomerase
EC 5.3.99.10
Class: Isomerases > Intramolecular oxidoreductases > Other intramolecular oxidoreductases
Systematic name: 2-(2-carboxy-4-methylthiazol-5-yl)ethyl phosphate isomerase
Also called: tenI (gene name)

## Comment
* The enzyme catalyses the irreversible aromatization of the thiazole moiety of 2-[(2R,5Z)-2-carboxy-4-methylthiazol-5(2H)-ylidene]ethyl phosphate.

## Orthologs
* thiazole tautomerase (transcriptional regulator TenI) (tenI, K10810)

## History
* EC 5.3.99.10 created 2012

## References
* Hazra AB et al. A missing enzyme in thiamin thiazole biosynthesis: identification of TenI as a thiazole tautomerase. J Am Chem Soc 133:9311-9 (2011) PMID:21534620
